Organism: Homo sapiens

Complexes listed under this subunit:
1. [this subunit], Q67AJ6 [PDB; PDB:4may, PDB:4grl]
2. [this subunit], Q5SU54 [PDB; PDB:7kei, PDB:6dig]

Subunit: Q30066